RHEA:36595: NAD(P)H sulfur oxidoreductase (CoA-dependent)

Enzyme classification: EC 1.8.1.18, NAD(P)H sulfur oxidoreductase (CoA-dependent)
Equation: hydrogen sulfide + NADP(+) = sulfur + NADPH
Left side:
- hydrogen sulfide [hydrosulfide]: CHEBI:29919; formula HS, charge -1; SMILES [SH-]
- NADP(+) [NADP(3−)]: CHEBI:58349; formula C21H25N7O17P3, charge -3; SMILES NC(=O)c1ccc[n+]([C@@H]2O[C@H](COP(=O)([O-])OP(=O)([O-])OC[C@H]3O[C@@H](n4cnc5c(N)ncnc54)[C@H](OP(=O)([O-])[O-])[C@@H]3O)[C@@H](O)[C@H]2O)c1
Right side:
- sulfur [sulfur atom]: CHEBI:26833; formula S, charge 0; SMILES [S]
- NADPH [NADPH(4−)]: CHEBI:57783; formula C21H26N7O17P3, charge -4; SMILES NC(=O)C1=CN([C@@H]2O[C@H](COP(=O)([O-])OP(=O)([O-])OC[C@H]3O[C@@H](n4cnc5c(N)ncnc54)[C@H](OP(=O)([O-])[O-])[C@@H]3O)[C@@H](O)[C@H]2O)C=CC1
Reaction SMILES (left to right): [H][S-].NC(=O)C1=CC=C[N+]([C@@H]2O[C@H](COP(=O)([O-])OP(=O)([O-])OC[C@H]3O[C@@H](N4C=NC5=C4N=CN=C5N)[C@H](OP(=O)([O-])[O-])[C@@H]3O)[C@@H](O)[C@H]2O)=C1>>S.NC(=O)C1=CN([C@@H]2O[C@H](COP(=O)([O-])OP(=O)([O-])OC[C@H]3O[C@@H](N4C=NC5=C4N=CN=C5N)[C@H](OP(=O)([O-])[O-])[C@@H]3O)[C@@H](O)[C@H]2O)C=CC1
Status: approved, chemically balanced.
Gene Ontology function: GO:0043914 NAD(P)H sulfur oxidoreductase (CoA-dependent) activity
Cross-references: MetaCyc RXN-14537

Enzymes curated in Swiss-Prot (3 proteins, 3 organisms):
- Pyrococcus furiosus (strain ATCC 43587 / DSM 3638 / JCM 8422 / Vc1): nsr, NAD(P)H sulfur oxidoreductase (CoA-dependent) (Q8U1M0; physiological direction right-to-left; experimental; PMID:17449625, PMID:24723088)
- Thermococcus kodakarensis (strain ATCC BAA-918 / JCM 12380 / KOD1) (Pyrococcus kodakaraensis (strain KOD1)): TK1299, NAD(P)H sulfur oxidoreductase (CoA-dependent) (Q5JGP4; physiological direction right-to-left; experimental; PMID:24723088)
- Pyrococcus abyssi (strain GE5 / Orsay): PYRAB14120, NAD(P)H sulfur oxidoreductase (CoA-dependent) (Q9UYU5; by similarity)

Literature: PMID:21965560, PMID:17449625
